Organism: Corynebacterium efficiens (strain DSM 44549 / YS-314 / AJ 12310 / JCM 11189 / NBRC 100395)

Sub-pathway: acetyl-CoA from acetate
Step 1 of 2: Acetate kinase, gene ackA (CE2590), UniProt Q8FMB7, EC 2.7.2.1
  acetate + ATP = acetyl phosphate + ADP [RHEA:11352]
  Cofactors: Mg(2+), Mn(2+)
  Location: Cytoplasm
  Evidence for the pathway: by sequence model

Pathway: acetyl-CoA biosynthesis (metabolic intermediate biosynthesis) in Corynebacterium efficiens (strain DSM 44549 / YS-314 / AJ 12310 / JCM 11189 / NBRC 100395).
